Relations of Homo sapiens EIF5A in Comparative Toxicogenomics Database, through Pathway Commons
This database curates links between chemicals and genes. Its gene-to-gene pairs are inferred by rule, often only because both genes are linked to the same chemical, so the cited papers may not show a direct effect.

EIF5A has its expression controlled by ESR1 [PMID 15223131]; NOG [PMID 27188386].
EIF5A has its state changed by AQP7 [PMID 11972053, 32406909]; AQP9 [PMID 11972053, 19341753, 32406909]; AS3MT [PMID 28537708, 32406909]; CTSL [PMID 23968587, 32406909]; GSTO1 [PMID 16930657, 32406909]; OGA; PNP [PMID 12928150, 19248796, 32406909]; SLCO1B1 [PMID 16479312, 32406909].
EIF5A is affected by (-)-epigallocatechin 3-gallate [PMID 31195006]; 17beta-estradiol [PMID 15223131, 22217510, 25321415]; 2,2',4,4'-Tetrabromodiphenyl ether [PMID 31675489]; 3,3',5,5'-tetrabromobisphenol A [PMID 30098271]; Arsenic Trioxide [PMID 25419056]; CD437 [PMID 12958071]; Cuprizon [PMID 34122009]; Resveratrol [PMID 18089832, 22349766]; Selenium [PMID 19244175]; Vitamin E [PMID 19244175]; aflatoxin B1 [PMID 21632981]; all-trans-retinoic acid [PMID 20530235, 21934132, 23724009]; arsenite(3-) [PMID 32406909]; beauvericin [PMID 29203277]; benzo[a]pyrene [PMID 20106945, 21632981, 27901495]; benzo[a]pyrene diol epoxide I [PMID 20018196, 20416286]; bisphenol A [PMID 15223131, 21786754, 30903817]; bortezomib [PMID 20977926]; cadmium dichloride [PMID 18261755]; caffeine [PMID 35688186]; cisplatin [PMID 27392435]; cocaine [PMID 15009677, 16710320]; diazinon [PMID 22964155]; dorsomorphin [PMID 27188386]; doxorubicin [PMID 29803840].
EIF5A is affected by enzyme inhibitor [PMID 23301498]; ethyl methanesulfonate [PMID 23649840]; genistein [PMID 16705744]; haloperidol [PMID 34122009]; heroin [PMID 16710320]; ivermectin [PMID 32959892]; methyl methanesulfonate [PMID 23649840]; microcystin RR [PMID 19111056]; morphine [PMID 19397953]; nickel atom [PMID 24768652, 25583101]; norethisterone acetate [PMID 22217510]; paracetamol [PMID 22230336]; raloxifene hydrochloride [PMID 16497877]; retinoid [PMID 28886987]; ribonucleotide; sodium arsenite [PMID 32882370, 34032870]; sulforaphane; trichostatin A [PMID 24935251, 26272509, 27188386]; triterpene [PMID 18422750]; urethane [PMID 28818685]; valproic acid [PMID 23179753, 24383497, 25979313, 26272509, 27188386, 28001369]; vorinostat [PMID 17593366].
EIF5A is in a complex with G3BP1; TARDBP.